LRRC8C
Organism: Homo sapiens
Identifier: Q8TDW0
Protein name: Volume-regulated anion channel subunit LRRC8C

Regulation collected from pathway and interaction resources:
FOXP3 (Forkhead box protein P3) regulates transcription of LRRC8C [HTRIdb; PMID 20554955]

Intercellular roles and location: intracellular, ion channel, plasma membrane, transmembrane, transporter